SNR72 (SGD:S000007306)
GO-CAM causal activity model. Organism: Saccharomyces cerevisiae S288C.

Annotated activities:
- SNR72 acts in rRNA methylation [PMID 10024243]
- SNR72 has rRNA 2'-O-ribose methylation guide activity [PMID 10024243]
Other statements:
- SNR72 (located in nucleolus) [PMID 10024243]
- SNR72 (part of box C/D methylation guide snoRNP complex) [PMID 10024243]